Receptor: A0A0A6YXN8
Organism: Mus musculus

Ligands in cell-cell communication lists:
B7ZN28: listed by OmniPath ligrecextra
Cga (Glycoprotein hormones alpha chain): listed by OmniPath ligrecextra
E9QPU1: listed by OmniPath ligrecextra; PMID 32196115
G3X9G6: listed by OmniPath ligrecextra
Q80YQ1: listed by OmniPath ligrecextra